Possible Homo sapiens genes, matched automatically to the figure's text: NLRP3, MAPK3, MAPK1, MAPK14, IL1B, MAPK11, MAPK12, MAPK13, MAPK8, MAPK9, MAPK10, CRK, AIMP2, GRAP2, AHSA1, POLDIP2, NFKB1

Caption: Model of NLRP3 inflammasome activation involved in OA-induced ALI rat model. On the one hand, OA activates the MAPK-ERK1/2-NF-κB pathway through cell membrane NKA and FFAR1, produces a large number of pro-IL-1β and may increase the formation and assembly of NLRP3 inflammasome complex. On the other hand, OA activates NLRP3-caspase-1 pathway through ROS, and eventually produces a large number of bioactive IL-1β, leading to ALI.Abbreviations: OA, oleic acid; NKA, Na+/K+-ATPase; MAPK, mitogen-activated protein kinases; FFAR1, free fatty acid receptor 1; ERK1/2, extracellular signal-regulated kinases; NF-κB, nuclear factor kappa-light-chain-enhancer of activated B cells; GL, glibenclamide.
Paper: Glibenclamide alleviates inflammation in oleic acid model of acute lung injury through NLRP3 inflammasome signaling pathway. Hong Chen, et al. Drug Des Devel Ther. 2019;13:1545-1554. PMC6511253, F6
Pathway figure: NLRP3 inflammasome activation involved in OA-induced ALI rat model
